alpiniamide biosynthetic gene cluster from Streptomyces sp. CBMAI 2042 (MIBiG BGC0001845)

Organism: Streptomyces sp. CBMAI 2042 (NCBI taxon 2305222)
Biosynthetic class: other, aminocoumarin; PKS; NRPS, Type I
Locus: RCOL01000001.1, positions 122924-152602. Evidence linking the locus to the compound: Knock-out studies; Heterologous expression
Annotation: completeness complete, quality questionable.

The gene cluster codifies alpiniamide (Nat Prod Commun. 2013 Oct;8(10):1393-6. (PMID 24354182), biosynthesized by a trans-AT-PKS-NRPS hybrid gene cluster. Other results were based on gene cluster prediction, gene knock out in the wild type strain and heterologous expression of the whole gene cluster.

Compounds
- alpiniamide: C17H29NO6, 343.1995 Da; SMILES CC/C=C(\C)/[C@H]([C@@H](C)C(=O)NCC(=O)[C@@H](C)[C@H]([C@@H](C)C(=O)O)O)O; structure evidence: NMR; Mass spectrometry; database ids pubchem:38353088

Assembly line
Module 1 on STAN_0121 (NRPS type1): condensation (LCL) - adenylation selecting glycine [Sequence-based prediction]
Module 2 on STAN_0121 (PKS trans at): ketosynthase - methyltransferase - ACP. iterative
Module 3 on STAN_0121 (PKS trans at): ketosynthase - dehydratase - ketoreductase. iterative
Module 4 on STAN_0120 (PKS trans at): ketosynthase - thioesterase - methyltransferase - ACP - ACP. iterative
Module 5 on STAN_0119 (PKS modular): ketosynthase - acyltransferase - ACP. iterative
Module 6 on STAN_0119 (PKS trans at): ketosynthase - dehydratase - ketoreductase - ACP. iterative

Genes, in cluster order
- STAN_0116 (RLV64596.1): transcriptional regulator, AraC family, isolated domain protein. predicted role: regulatory
- STAN_0117 (RLV64597.1): Malonyl CoA-acyl carrier protein transacylase. predicted role: biosynthetic; domain order PKS_AT - PKS_PP
- STAN_0118 (RLV64598.1): 3-oxoacyl-ACP synthase III. predicted role: biosynthetic; domains ksIII
- STAN_0119 (RLV64599.1): Erythronolide synthase, modules 1 and 2. predicted role: biosynthetic; domain order PKS_KS(Hybrid-KS) - PKS_AT - PKS_PP - PKS_KS(Modular-KS) - PKS_DH - PKS_KR - ACP; EC 2.3.1.94
- STAN_0120 (RLV64600.1): 6-deoxyerythronolide-B synthase. predicted role: biosynthetic; domain order cMT - PKS_PP - PKS_KS(Trans-AT-KS) - Trans-AT_docking - PP-binding - Thioesterase
- STAN_0121 (RLV64601.1): polyketide synthase of type I. predicted role: biosynthetic; domain order Condensation_LCL - AMP-binding - PCP - PKS_KS(Trans-AT-KS) - Trans-AT_docking - cMT - ACP - PKS_KS(Trans-AT-KS) - PKS_DH2 - PKS_KR
- STAN_0122 (RLV64602.1): Acyl-CoA dehydrogenase. predicted role: biosynthetic, additional; domains Acyl-CoA_dh_N, Acyl-CoA_dh_M, Acyl-CoA_dh_1; EC 1.3.8.1
- STAN_0123 (RLV64603.1): ribosomal RNA small subunit methyltransferase
- STAN_0124 (RLV64604.1): hypothetical protein

References: PMID 24354182, PMID 30677204, PMID 31667915